MNXR118781: reaction in the MetaNetX namespace

Reaction: ginsenoside Rg2 (MNXM126056) + H2O (WATER) = L-rhamnopyranose (MNXM1364300) + (20S)-ginsenoside Rh1 (MNXM727606)
Mass and charge balanced.
Compounds:
- ginsenoside Rg2 (MNXM126056; chebi:77151), C42H72O13, charge 0, SMILES CC(C)=CCC[C@](C)(O)[C@H]1CC[C@]2(C)[C@@H]1[C@H](O)C[C@@H]1[C@@]3(C)CC[C@H](O)C(C)(C)[C@@H]3[C@@H](O[C@@H]3O[C@H](CO)[C@@H](O)[C@H](O)[C@H]3O[C@@H]3O[C@@H](C)[C@H](O)[C@@H](O)[C@H]3O)C[C@]12C
- H2O (WATER; mnx:WATER), H2O, charge 0, SMILES [H]O[H]
- L-rhamnopyranose (MNXM1364300; chebi:62346), C6H12O5, charge 0, SMILES C[C@@H]1OC(O)[C@H](O)[C@H](O)[C@H]1O
- (20S)-ginsenoside Rh1 (MNXM727606; chebi:142487), C36H62O9, charge 0, SMILES CC(C)=CCC[C@](C)(O)[C@H]1CC[C@]2(C)[C@@H]1[C@H](O)C[C@@H]1[C@@]3(C)CC[C@H](O)C(C)(C)[C@@H]3[C@@H](O[C@@H]3O[C@H](CO)[C@@H](O)[C@H](O)[C@H]3O)C[C@]12C

The same reaction in each source database:
- MetaCyc RXN-14585: ginsenoside Rg2 + H2O = ginsenoside Rh1 + L-rhamnopyranose
- ModelSEED rxn43409: H2O + ginsenoside Rg2 = L-Rhamnose + ginsenoside Rh1
